Gckr (MGI:MGI:1096345)
Organism: Mus musculus
Type: Gene Ontology causal activity model

Annotated activities:
- Gckr acts causally upstream of or within protein import into nucleus [mutant phenotype: PMID 10588736]
- Gckr acts causally upstream of or within intracellular glucose homeostasis [mutant phenotype: PMID 10588736]
- Gckr acts causally upstream of or within negative regulation of glucokinase activity [mutant phenotype: PMID 10713097]
- Gckr acts causally upstream of or within protein localization to nucleus (occurs in liver; primary input Gck) [mutant phenotype: PMID 10713097]
Other statements:
- Gckr (located in nucleus) [direct assay: PMID 10588736]